Aromatic compound metabolism in Kitagawia praeruptora (Peucedanum praeruptorum)

Class: Aromatic compound metabolism

Member: Bergaptol O-methyltransferase, gene BMT, UniProt A0A166U5H3, EC 2.1.1.69
  bergaptol + S-adenosyl-L-methionine => bergapten + S-adenosyl-L-homocysteine [RHEA:11808] PMID:27252733, PMID:30934718, PMID:31666994
  Location: Cytoplasm
  Function: O-methyltransferase involved in the biosynthesis of furocoumarins natural products such as bergapten, a photosensitizer used for medical purpose such as treating psoriasis and vitiligo or facilitating resistance to microbial infection and other stresses (PubMed:27252733, PubMed:30934718, PubMed:31666994). Catalyzes specifically the methylation of bergaptol (PubMed:27252733, PubMed:30934718, PubMed:31666994). Not active on xanthotol, isoscopoletin, scopoletin and esculetin (PubMed:27252733, PubMed:30934718).
  Evidence for the pathway: experimental (PMID:27252733, PMID:30934718, PMID:31666994)
Member: Esculetin O-methyltransferase, gene COMT-S, UniProt A0A4P8DY91, EC 2.1.1.-, 2.1.1.69, 2.1.1.70
  bergaptol + S-adenosyl-L-methionine => bergapten + S-adenosyl-L-homocysteine [RHEA:11808] PMID:30934718
  xanthotoxol + S-adenosyl-L-methionine => xanthotoxin + S-adenosyl-L-homocysteine + H(+) [RHEA:17901] PMID:30934718
  esculetin + S-adenosyl-L-methionine => isoscopoletin + S-adenosyl-L-homocysteine + H(+) [RHEA:68944] PMID:30934718
  esculetin + S-adenosyl-L-methionine => scopoletin + S-adenosyl-L-homocysteine + H(+) [RHEA:68948] PMID:30934718
  Regulation: Inhibited by zinc Zn(2+), copper Cu(2+) and silver Ag(+) ions.
  Evidence for the pathway: experimental (PMID:30934718)
